Signalling in striatal neurons
Parkinson's Disease Map. Organism: Homo sapiens.

Steps:
1. quinolinic acid activates KEAP1 [striatal neuron] (PMID 30876764)
2. NUP62 [nucleus] + KEAP1 [nucleus] => NUP62:KEAP1 [nucleus] (requires quinolinic acid; PMID 30876764)
3. NFE2L2 [striatal neuron] => NFE2L2 {active} [nucleus] (transport; requires quinolinic acid; PMID 30876764)
4. DPP3 [striatal neuron] + KEAP1 [striatal neuron] => KEAP1:DPP3 [striatal neuron] (requires quinolinic acid; PMID 30876764)
5. KEAP1 [striatal neuron] => KEAP1 [nucleus] (transport; requires quinolinic acid; PMID 30876764)
6. KEAP1:NFE2L2 [nucleus] => NFE2L2 {active} [nucleus] + KEAP1 [nucleus] (requires NUP62:KEAP1 [nucleus], KEAP1:DPP3 [striatal neuron]; PMID 30876764)
7. NFE2L2 {active} [nucleus] activates response to oxidative stress [nucleus] (PMID 30876764)
8. acetylcholine [presynaptic terminal] => acetylcholine (transport; requires ACh release [presynaptic terminal]; PMID 17408758)
9. acetylcholine activates CHRM1 [Striatal Medium Spiny Neuron D2] (PMID 25058111, 24560149, 17408758)
10. acetylcholine activates CHRM4 [Striatal Medium Spiny Neuron D1] (PMID 25058111, 24560149)
11. CHRM1 [Striatal Medium Spiny Neuron D2] inhibits cAMP [postsynaptic terminal] (PMID 25058111, 24560149)
12. CHRM4 [Striatal Medium Spiny Neuron D1] inhibits cAMP [postsynaptic terminal] (PMID 25058111, 24560149)
13. L-glutamate activates NMDA receptor [Striatal Medium Spiny Neuron D2] (PMID 20631169)
14. L-glutamate activates L-type calcium channel Cav1.3 and Cav1.2 {active} [Striatal Medium Spiny Neuron D1] (PMID 20631169)
15. L-glutamate activates GRM1 {active} [Striatal Medium Spiny Neuron D1] (PMID 9665131, 16276355, 14744247)
16. L-glutamate activates NMDA receptor (GRIN2A:GRIN1:GRIN2B:GRIN2D:GRIN2C) {active} [Striatal Medium Spiny Neuron D1] (PMID 20631169)
17. L-glutamate activates L-type calcium channel Cav1.3 and Cav1.2 [Striatal Medium Spiny Neuron D2] (PMID 20631169)
18. L-glutamate activates AMPA receptor [Striatal Medium Spiny Neuron D2] (PMID 20631169)
19. L-glutamate activates GRM5 [Striatal Medium Spiny Neuron D2] (PMID 16276355)
20. L-glutamate activates AMPA receptor (GRIA3:GRIA1 {phosphorylated at S845}:GRIA2:GRIA4 {phosphorylated at S842}) {active} [Striatal Medium Spiny Neuron D1] (PMID 20631169)
21. Ca2+ => Ca2+ [postsynaptic terminal] (transport; catalysed by AMPA receptor [Striatal Medium Spiny Neuron D2], NMDA receptor [Striatal Medium Spiny Neuron D2], L-type calcium channel Cav1.3 and Cav1.2 [Striatal Medium Spiny Neuron D2]; PMID 20631169)
22. Ca2+ [postsynaptic terminal] activates cellular calcium [Striatal Medium Spiny Neuron D1] (PMID 20631169)
23. Ca2+ [postsynaptic terminal] activates SK KCa channels (KCNN1:KCNN2:KCNN3) [Striatal Medium Spiny Neuron D1] (PMID 9665131, 15378036, 16276355)
24. Ca2+ [postsynaptic terminal] activates RASGRF1 [postsynaptic terminal] (PMID 22351066, 9858538, 24499932)
25. Calcineurin (catalytic subunit (PPP3CB:PPP3CA:PPP3CC):regulatory subunit (PPP3R2:PPP3R1)) [Striatal Medium Spiny Neuron D1] => Calcineurin (PPP3CB:PPP3CA:PPP3CC) {active} [Striatal Medium Spiny Neuron D1] (catalysed by Calmodulin (CALM1) [Striatal Medium Spiny Neuron D1]; requires cellular calcium [Striatal Medium Spiny Neuron D1]; inhibited by ARPP21 {phosphorylated at S55} [Striatal Medium Spiny Neuron D1]; PMID 15499021, 27584878, 28468938, 14744247, 14627704)
26. cellular calcium [Striatal Medium Spiny Neuron D1] activates CALM1 (PMID 27584878)
27. PPP1R1B {phosphorylated at T34, active} [Striatal Medium Spiny Neuron D1] => PPP1R1B [Striatal Medium Spiny Neuron D1] (catalysed by Calcineurin (PPP3CB:PPP3CA:PPP3CC) {active} [Striatal Medium Spiny Neuron D1]; PMID 24560149, 26872373)
28. CSNK1A1 {phosphorylated} [Striatal Medium Spiny Neuron D1] => CSNK1A1 {active} [Striatal Medium Spiny Neuron D1] (catalysed by Calcineurin (PPP3CB:PPP3CA:PPP3CC) {active} [Striatal Medium Spiny Neuron D1]; PMID 26872373, 17194217, 14744247)
29. PPP1R1B [Striatal Medium Spiny Neuron D1] => (degraded) (catalysed by calpain-1 (CAPN1:CAPNS1) {active} [Striatal Medium Spiny Neuron D1]; PMID 26178297)
30. PPP1R1B [Striatal Medium Spiny Neuron D1] => PPP1R1B {phosphorylated at T34, active} [Striatal Medium Spiny Neuron D1] (catalysed by PKA catalytic subunit (PRKACB:PRKACA:PRKACG) {active} [Striatal Medium Spiny Neuron D1]; PMID 26979514, 16965177, 27584878, 24560149, 26872373, 26178297, 17194217, 14744247)
31. PPP1R1B [Striatal Medium Spiny Neuron D1] => PPP1R1B {phosphorylated at T75, active} [Striatal Medium Spiny Neuron D1] (catalysed by CDK5 {active} [Striatal Medium Spiny Neuron D1]; PMID 10604473, 20169176)
32. PPP1R1B {phosphorylated at T34, active} [Striatal Medium Spiny Neuron D1] => PPP1R1B {phosphorylated at T34, phosphorylated at S137, active} [Striatal Medium Spiny Neuron D1] (catalysed by CSNK1A1 {active} [Striatal Medium Spiny Neuron D1]; inhibited by PP2C [Striatal Medium Spiny Neuron D1]; PMID 24560149, 26872373, 17194217)
33. PPP1R1B {phosphorylated at T34, active} [Striatal Medium Spiny Neuron D1] => PPP1R1B {phosphorylated at T34, active} [nucleus] (transport; PMID 21926700, 22351066, 27998980)
34. PPP1R1B {phosphorylated at T34, active} [Striatal Medium Spiny Neuron D1] inhibits PP1 (PPP1CA) [Striatal Medium Spiny Neuron D1] (PMID 26872373, 26178297)
35. PPP1R1B {phosphorylated at T34, phosphorylated at S137, active} [Striatal Medium Spiny Neuron D1] inhibits Calcineurin (PPP3CB:PPP3CA:PPP3CC) {active} [Striatal Medium Spiny Neuron D1] (PMID 26872373, 17194217)
36. PPP1R1B {phosphorylated at T34, phosphorylated at S137, active} [Striatal Medium Spiny Neuron D1] inhibits PP1 (PPP1CA) [Striatal Medium Spiny Neuron D1] (PMID 26872373)
37. PTPN5 {phosphorylated} [Striatal Medium Spiny Neuron D1] => PTPN5 {active} [Striatal Medium Spiny Neuron D1] (catalysed by PP1 (PPP1CA) [Striatal Medium Spiny Neuron D1]; PMID 24409148, 25218562, 22351066)
38. CaMKII [Striatal Medium Spiny Neuron D1] => CaMKII {phosphorylated, active} [Striatal Medium Spiny Neuron D1] (catalysed by Calmodulin (CALM1) [Striatal Medium Spiny Neuron D1], CaMKII [Striatal Medium Spiny Neuron D1]; inhibited by PP1 (PPP1CA) [Striatal Medium Spiny Neuron D1]; PMID 24560149, 22962589, 23843966, 20169176)
39. PP1 (PPP1CA) [Striatal Medium Spiny Neuron D1] => PP1 (PPP1CA) {active} [nucleus] (transport; PMID 26178297)
40. PTPN5 {active} [Striatal Medium Spiny Neuron D1] => PTPN5 {phosphorylated} [Striatal Medium Spiny Neuron D1] (catalysed by PKA catalytic subunit (PRKACB:PRKACA:PRKACG) {active} [Striatal Medium Spiny Neuron D1]; PMID 24409148, 25218562, 22351066)
41. PTPN5 {active} [Striatal Medium Spiny Neuron D1] inhibits ERK1/2 (MAPK3 {phosphorylated at T202, phosphorylated at Y204}:MAPK1 {phosphorylated at T185, phosphorylated at Y187}) {active} [Striatal Medium Spiny Neuron D1] (PMID 21303898, 22351066)
42. ERK1/2 (MAPK3 {phosphorylated at T202, phosphorylated at Y204}:MAPK1 {phosphorylated at T185, phosphorylated at Y187}) {active} [Striatal Medium Spiny Neuron D1] activates TF ELK1 (ELK1) {active} [nucleus] (PMID 22351066)
43. ERK1/2 (MAPK3 {phosphorylated at T202, phosphorylated at Y204}:MAPK1 {phosphorylated at T185, phosphorylated at Y187}) {active} [Striatal Medium Spiny Neuron D1] activates synaptic plasticity [Striatal Medium Spiny Neuron D1] (PMID 16806510)
44. ERK1/2 (MAPK3 {phosphorylated at T202, phosphorylated at Y204}:MAPK1 {phosphorylated at T185, phosphorylated at Y187}) {active} [Striatal Medium Spiny Neuron D1] activates TF CREB (CREB1 {phosphorylated at S133, active}) {active} [nucleus] (PMID 21303898, 21811441, 17596448, 27998980)
45. TF ELK1 (ELK1) {active} [nucleus] activates EGR1 mRNA [nucleus] (PMID 22351066)
46. TF ELK1 (ELK1) {active} [nucleus] activates DUSP1 mRNA [nucleus] (PMID 22351066)
47. TF ELK1 (ELK1) {active} [nucleus] activates FOS mRNA [nucleus] (PMID 22351066)
48. TF CREB (CREB1 {phosphorylated at S133, active}) {active} [nucleus] activates PDYN mRNA [nucleus] (PMID 22351066, 19013281)
49. TF CREB (CREB1 {phosphorylated at S133, active}) {active} [nucleus] activates EGR1 mRNA [nucleus] (PMID 22351066)
50. TF CREB (CREB1 {phosphorylated at S133, active}) {active} [nucleus] activates long-term memory [nucleus] (PMID 12873387, 26178297, 20631169)
51. TF CREB (CREB1 {phosphorylated at S133, active}) {active} [nucleus] activates synaptic plasticity [nucleus] (PMID 12873387, 26178297, 15927256, 20631169, 23516346)
52. TF CREB (CREB1 {phosphorylated at S133, active}) {active} [nucleus] activates FOS mRNA [nucleus] (PMID 22351066)
53. TF CREB (CREB1 {phosphorylated at S133, active}) {active} [nucleus] activates DUSP1 mRNA [nucleus] (PMID 22351066)
54. CaMKII {phosphorylated, active} [Striatal Medium Spiny Neuron D1] activates TF CREB (CREB1 {phosphorylated at S133, active}) {active} [nucleus] (PMID 21620929, 24560149, 22962589)
55. PP1 (PPP1CA) {active} [nucleus] inhibits TF CREB (CREB1 {phosphorylated at S133, active}) {active} [nucleus] (PMID 26178297)
56. PPP1R1B {phosphorylated at T34, active} [nucleus] activates chromatin organization [nucleus] (PMID 21926700)
57. PPP1R1B {phosphorylated at T34, active} [nucleus] inhibits PP1 (PPP1CA) {active} [nucleus] (PMID 21926700, 22351066, 27998980)
58. PPP1R1B {phosphorylated at T75, active} [Striatal Medium Spiny Neuron D1] => PPP1R1B [Striatal Medium Spiny Neuron D1] (catalysed by PP2A (PPP2CA:PPP2CB) {active} [Striatal Medium Spiny Neuron D1]; PMID 27584878, 17194217, 14744247, 18488140)
59. PPP1R1B {phosphorylated at T75, active} [Striatal Medium Spiny Neuron D1] inhibits PKA catalytic subunit (PRKACB:PRKACA:PRKACG) {active} [Striatal Medium Spiny Neuron D1] (PMID 10604473, 26872373, 22351066, 14744247, 20631169, 18488140)
60. ARPP21 [Striatal Medium Spiny Neuron D1] => ARPP21 {phosphorylated at S55} [Striatal Medium Spiny Neuron D1] (catalysed by PKA catalytic subunit (PRKACB:PRKACA:PRKACG) {active} [Striatal Medium Spiny Neuron D1]; PMID 27584878, 15499021)
61. RASGRP2 [Striatal Medium Spiny Neuron D1] => RASGRP2 {phosphorylated} [Striatal Medium Spiny Neuron D1] (catalysed by PKA catalytic subunit (PRKACB:PRKACA:PRKACG) {active} [Striatal Medium Spiny Neuron D1]; PMID 26804993)
62. PKA catalytic subunit (PRKACB:PRKACA:PRKACG) {active} [Striatal Medium Spiny Neuron D1] activates PDEs [Striatal Medium Spiny Neuron D1] (PMID 17194217)
63. PKA catalytic subunit (PRKACB:PRKACA:PRKACG) {active} [Striatal Medium Spiny Neuron D1] activates RGS4 [Striatal Medium Spiny Neuron D1] (PMID 22284188)
64. EEF2K [Striatal Medium Spiny Neuron D1] => EEF2K {phosphorylated at S499} [Striatal Medium Spiny Neuron D1] (catalysed by PKA catalytic subunit (PRKACB:PRKACA:PRKACG) {active} [Striatal Medium Spiny Neuron D1]; PMID 23640883)
65. PKA catalytic subunit (PRKACB:PRKACA:PRKACG) {active} [Striatal Medium Spiny Neuron D1] activates PP2A (PPP2CA:PPP2CB) {active} [Striatal Medium Spiny Neuron D1] (PMID 27584878, 17194217, 14744247, 18488140)
66. RASGRP2 {phosphorylated} [Striatal Medium Spiny Neuron D1] activates Rap1 activating (RAP1GAP:RAP1GAP2) [Striatal Medium Spiny Neuron D1] (PMID 26804993)
67. Rap1 activating (RAP1GAP:RAP1GAP2) [Striatal Medium Spiny Neuron D1] activates RAP1A [Striatal Medium Spiny Neuron D1] (PMID 12873387, 26804993)
68. RAP1A [Striatal Medium Spiny Neuron D1] activates MAPK pathway [Striatal Medium Spiny Neuron D1] (PMID 12873387, 26804993)
69. MAPK pathway [Striatal Medium Spiny Neuron D1] activates ERK1/2 (MAPK3 {phosphorylated at T202, phosphorylated at Y204}:MAPK1 {phosphorylated at T185, phosphorylated at Y187}) {active} [Striatal Medium Spiny Neuron D1] (PMID 21303898, 17596448, 24499932)
70. cAMP [Striatal Medium Spiny Neuron D1] => AMP [Striatal Medium Spiny Neuron D1] (catalysed by PDEs [Striatal Medium Spiny Neuron D1]; PMID 17194217)
71. EEF2K {phosphorylated at S499} [Striatal Medium Spiny Neuron D1] => EEF2K {phosphorylated at S499, ubiquitinated} [Striatal Medium Spiny Neuron D1] (catalysed by BTRC [Striatal Medium Spiny Neuron D1]; PMID 23640883)
72. EEF2K {phosphorylated at S499, ubiquitinated} [Striatal Medium Spiny Neuron D1] => (degraded) (catalysed by UPS [Striatal Medium Spiny Neuron D1]; PMID 23640883)
73. CSNK1A1 {active} [Striatal Medium Spiny Neuron D1] => CSNK1A1 {phosphorylated} [Striatal Medium Spiny Neuron D1] (catalysed by CSNK1A1 {phosphorylated} [Striatal Medium Spiny Neuron D1]; PMID 24560149, 17194217)
74. CSNK1A1 {active} [Striatal Medium Spiny Neuron D1] activates CDK5 {active} [Striatal Medium Spiny Neuron D1] (PMID 24560149, 20169176)
75. K+ [postsynaptic terminal] => K+ (transport; requires SK KCa channels (KCNN1:KCNN2:KCNN3) [Striatal Medium Spiny Neuron D1]; PMID 9665131, 15378036, 16276355)
76. Ca2+ => Ca2+ [postsynaptic terminal] (transport; catalysed by AMPA receptor (GRIA3:GRIA1 {phosphorylated at S845}:GRIA2:GRIA4 {phosphorylated at S842}) {active} [Striatal Medium Spiny Neuron D1], NMDA receptor (GRIN2A:GRIN1:GRIN2B:GRIN2D:GRIN2C) {active} [Striatal Medium Spiny Neuron D1], L-type calcium channel Cav1.3 and Cav1.2 {active} [Striatal Medium Spiny Neuron D1]; PMID 20631169)
77. GRM1 {active} [Striatal Medium Spiny Neuron D1] activates GNAQ [postsynaptic terminal] (PMID 10652549, 16276355, 14744247, 2865680)
78. GNAQ [postsynaptic terminal] activates Phospholipase C [postsynaptic terminal] (PMID 10652549, 16276355, 14744247, 2865680)
79. PIP2 [postsynaptic terminal] => diglyceride [postsynaptic terminal] + IP3 [postsynaptic terminal] (catalysed by Phospholipase C [postsynaptic terminal]; PMID 10652549, 2865680)
80. PIP2 [postsynaptic terminal] => diglyceride [postsynaptic terminal] + IP3 [postsynaptic terminal] (catalysed by Phospholipase C [postsynaptic terminal]; PMID 17826884, 10652549, 17408758, 2865680)
81. IP3 [postsynaptic terminal] activates ITPR3 {active} [Striatal Medium Spiny Neuron D1] (PMID 22929228)
82. IP3 [postsynaptic terminal] activates ITPR1 {active} [Striatal Medium Spiny Neuron D1] (PMID 10652549, 16276355)
83. IP3 [postsynaptic terminal] activates ITPR2 {active} [Striatal Medium Spiny Neuron D1] (PMID 10652549, 16276355)
84. Ca2+ [ER] => Ca2+ [Striatal Medium Spiny Neuron D2] (transport; requires IP3 [postsynaptic terminal]; PMID 21811441, 17826884, 17408758)
85. ITPR3 {active} [Striatal Medium Spiny Neuron D1] + AHCYL1 [Striatal Medium Spiny Neuron D1] => ITPR3:AHCYL1 [Striatal Medium Spiny Neuron D1] (association; inhibited by AHCYL:ITPR3 (AHCYL1:VIM {phosphorylated at S38, phosphorylated at S71}) [Striatal Medium Spiny Neuron D1]; PMID 22929228)
86. Ca2+ [Striatal Medium Spiny Neuron D1] => Ca2+ [Striatal Medium Spiny Neuron D1] (transport; requires ITPR1 {active} [Striatal Medium Spiny Neuron D1], ITPR2 {active} [Striatal Medium Spiny Neuron D1], ITPR3 {active} [Striatal Medium Spiny Neuron D1]; PMID 10652549, 16276355)
87. HTT {mutated polyQ} [Striatal Medium Spiny Neuron D1] => inclusion (HTT {mutated polyQ}) [Striatal Medium Spiny Neuron D1] (catalysed by AHCYL:ITPR3 (AHCYL1:VIM {phosphorylated at S38, phosphorylated at S71}) [Striatal Medium Spiny Neuron D1]; inhibited by ITPR3:AHCYL1 [Striatal Medium Spiny Neuron D1]; PMID 22929228)
88. ITPR3:AHCYL1 [Striatal Medium Spiny Neuron D1] inhibits ITPR3 {active} [Striatal Medium Spiny Neuron D1] (PMID 22929228)
89. Ca2+ [Striatal Medium Spiny Neuron D1] activates cellular calcium [Striatal Medium Spiny Neuron D1] (PMID 10652549, 16276355)
90. Ca2+ [Striatal Medium Spiny Neuron D1] activates PP2A (PPP2CA:PPP2CB) {active} [Striatal Medium Spiny Neuron D1] (PMID 24560149, 24499932)
91. Ca2+ [Striatal Medium Spiny Neuron D2] activates Calcium mediated signaling [Striatal Medium Spiny Neuron D2] (PMID 21811441, 17826884, 17408758)
92. Calcium mediated signaling [Striatal Medium Spiny Neuron D2] activates CREB TF activity [Striatal Medium Spiny Neuron D2] (PMID 11124974, 21811441, 17826884, 17408758)
93. Calcium mediated signaling [Striatal Medium Spiny Neuron D2] activates Calcineurin (PPP3CC:PPP3CA:PPP3CB) {active} [Striatal Medium Spiny Neuron D2] (PMID 11124974, 17408758)
94. CREB TF activity [Striatal Medium Spiny Neuron D2] activates PENK mRNA [Striatal Medium Spiny Neuron D2] (PMID 20601948, 12877986)
95. Calcineurin (PPP3CC:PPP3CA:PPP3CB) {active} [Striatal Medium Spiny Neuron D2] inhibits receptor transport [postsynaptic terminal] (PMID 17408758)
96. diglyceride [postsynaptic terminal] activates PKC [postsynaptic terminal] (PMID 17826884, 17408758)
97. NMDA receptor (GRIN2A:GRIN1:GRIN2B:GRIN2D:GRIN2C) {active} [Striatal Medium Spiny Neuron D1] activates RASGRF1 [postsynaptic terminal] (PMID 14622581, 16467520, 22351066, 9858538, 24499932)
98. GRM5 [Striatal Medium Spiny Neuron D2] activates Phospholipase C [postsynaptic terminal] (PMID 17826884, 10652549, 16276355, 2865680)
99. serotonin activates HTR6 [Striatal Medium Spiny Neuron D1] (PMID 14744247)
100. serotonin activates HTR4 [Striatal Medium Spiny Neuron D1] (PMID 22351066, 14744247)
101. HTR6 [Striatal Medium Spiny Neuron D1] activates cAMP [postsynaptic terminal] (PMID 14744247)
102. HTR4 [Striatal Medium Spiny Neuron D1] activates cAMP [postsynaptic terminal] (PMID 14744247)
103. PP2A [postsynaptic terminal] inhibits AMPA receptor (GRIA3:GRIA1 {phosphorylated at S845}:GRIA2:GRIA4 {phosphorylated at S842}) {active} [Striatal Medium Spiny Neuron D1] (PMID 24560149, 20169176)
104. CaMKII {phosphorylated} [postsynaptic terminal] activates AMPA receptor (GRIA3:GRIA1 {phosphorylated at S845}:GRIA2:GRIA4 {phosphorylated at S842}) {active} [Striatal Medium Spiny Neuron D1] (PMID 24560149, 22962589, 23843966, 20169176)
105. AMPA receptor (GRIA4 {phosphorylated at S842}:GRIA1 {phosphorylated at S845}:GRIA3:GRIA2) {active} [postsynaptic terminal] => AMPA receptor (GRIA3:GRIA1 {phosphorylated at S845}:GRIA2:GRIA4 {phosphorylated at S842}) {active} [Striatal Medium Spiny Neuron D1] (transport; requires PKA [postsynaptic terminal], LRRK2 [postsynaptic terminal]; catalysed by CaMKII {phosphorylated} [postsynaptic terminal]; PMID 24464040, 12536214, 17596448, 17408758, 16385140)
106. VIM [Striatal Medium Spiny Neuron D1] => (degraded) (catalysed by Caspase-8 (CASP8 (p18):CASP8 (p10)) {active} [Striatal Medium Spiny Neuron D1]; PMID 10469173, 11423904)
107. RANBP9 [postsynaptic terminal] activates NTRK2 [Striatal Medium Spiny Neuron D1] (PMID 20403074)
108. RANBP9 [postsynaptic terminal] activates ITGB1 [postsynaptic terminal] (PMID 14722085)
109. HTT {mutated polyQ}:CTNNB1 [Striatal Medium Spiny Neuron D1] => CTNNB1 [Striatal Medium Spiny Neuron D1] + HTT {mutated polyQ} [Striatal Medium Spiny Neuron D1] (dissociation; catalysed by BTRC [Striatal Medium Spiny Neuron D1]; PMID 20531388)
110. CTNNB1 [Striatal Medium Spiny Neuron D1] => (degraded) (inhibited by HTT {mutated polyQ}:CTNNB1 [Striatal Medium Spiny Neuron D1]; catalysed by UPS [Striatal Medium Spiny Neuron D1]; PMID 20531388)
111. Calcineurin [postsynaptic terminal] inhibits AMPA receptor (GRIA3:GRIA1 {phosphorylated at S845}:GRIA2:GRIA4 {phosphorylated at S842}) {active} [Striatal Medium Spiny Neuron D1] (PMID 26711343, 24560149, 22962589)
112. PP1 [postsynaptic terminal] may inhibit NMDA receptor (GRIN2A:GRIN1:GRIN2B:GRIN2D:GRIN2C) {active} [Striatal Medium Spiny Neuron D1] (PMID 24499932)
113. PP1 [postsynaptic terminal] may inhibit AMPA receptor (GRIA3:GRIA1 {phosphorylated at S845}:GRIA2:GRIA4 {phosphorylated at S842}) {active} [Striatal Medium Spiny Neuron D1] (PMID 23843966)
114. VIM [Striatal Medium Spiny Neuron D1] => VIM {phosphorylated at S38, phosphorylated at S71} [Striatal Medium Spiny Neuron D1] (catalysed by ROCK (ROCK2:ROCK1) [Striatal Medium Spiny Neuron D1]; PMID 22929228)
115. AHCYL1 [Striatal Medium Spiny Neuron D1] + VIM {phosphorylated at S38, phosphorylated at S71} [Striatal Medium Spiny Neuron D1] => AHCYL:ITPR3 (AHCYL1:VIM {phosphorylated at S38, phosphorylated at S71}) [Striatal Medium Spiny Neuron D1] (association; PMID 22929228)
116. PKA [postsynaptic terminal] activates NMDA receptor (GRIN2A:GRIN1:GRIN2B:GRIN2D:GRIN2C) {active} [Striatal Medium Spiny Neuron D1] (PMID 17408758)
117. PKA [postsynaptic terminal] activates GRM1 {active} [Striatal Medium Spiny Neuron D1] (PMID 21303898)
118. PKA [postsynaptic terminal] activates L-type calcium channel Cav1.3 and Cav1.2 {active} [Striatal Medium Spiny Neuron D1] (PMID 17408758)
119. UPS [Striatal Medium Spiny Neuron D1] inhibits HTT {mutated polyQ} [Striatal Medium Spiny Neuron D1] (PMID 20531388)
120. Calmodulin (CALM1) [Striatal Medium Spiny Neuron D1] activates CAMK4 [Striatal Medium Spiny Neuron D1] (PMID 21620929, 12177228)
121. CAMK4 [Striatal Medium Spiny Neuron D1] activates TF CREB (CREB1 {phosphorylated at S133, active}) {active} [nucleus] (PMID 21620929, 12177228)
122. TF EGR1 (EGR1) {active} [nucleus] activates PPP1R1B mRNA [nucleus] (PMID 22593050)
123. RASGRF1 [Striatal Medium Spiny Neuron D1] activates MAPK pathway [Striatal Medium Spiny Neuron D1] (PMID 14622581, 16467520, 22351066, 24499932, 9858538)
124. Calcineurin (PPP3CC:PPP3CA:PPP3CB) {active} [nucleus] inhibits TF CREB (CREB1 {phosphorylated at S133, active}) {active} [nucleus] (PMID 28468938, 18782350)
125. RANBP9 [dendritic spine] activates PRKCD [dendritic spine] (PMID 20395553)
126. DRD1 {active} [Striatal Medium Spiny Neuron D1] => DRD1 {phosphorylated} [Striatal Medium Spiny Neuron D1] (catalysed by PRKCD [dendritic spine]; PMID 20395553)
127. EEF2K [Striatal Medium Spiny Neuron D1] activates protein translation [Striatal Medium Spiny Neuron D1] (PMID 23640883)
128. GABA [presynaptic terminal] => GABA (transport; requires GABA release; PMID 26979514, 17408758, 22351066)
129. GABA activates GABA-A receptor (GABRA2:GABRA3:GABRA1) [postsynaptic terminal] (PMID 26979514, 17408758, 22351066)
130. GABA activates GABA-A receptor (GABRA2:GABRA3:GABRA1) [postsynaptic terminal] (PMID 26979514, 23071379, 17408758, 22351066)
131. PPP1R1B {active} [nucleus] inhibits PPP1R1B {phosphorylated at T34, active} [nucleus] (PMID 27998980)
132. calpain-1 (CAPN1:CAPNS1) {active} [Striatal Medium Spiny Neuron D1] inhibits PKA catalytic subunit (PRKACB:PRKACA:PRKACG) {active} [Striatal Medium Spiny Neuron D1] (PMID 17908236)
133. calpain-1 (CAPN1:CAPNS1) {active} [Striatal Medium Spiny Neuron D1] activates CDK5 {active} [Striatal Medium Spiny Neuron D1] (PMID 21600237)
134. calpain-1 (CAPN1:CAPNS1) {active} [Striatal Medium Spiny Neuron D1] activates Calcineurin (PPP3CB:PPP3CA:PPP3CC) {active} [Striatal Medium Spiny Neuron D1] (PMID 21157033, 14627704)
135. Ca2+ [dendritic spine] inhibits adenylyl cyclase (ADCY5) {active} [dendritic spine] (PMID 20169176)
136. ATP [dendritic spine] => cAMP [dendritic spine] (catalysed by adenylyl cyclase (ADCY5) {active} [dendritic spine]; PMID 22370145, 22351066)
137. ATP [dendritic spine] => cAMP [dendritic spine] (catalysed by adenylyl cyclase (ADCY5) {active} [dendritic spine]; PMID 21303898, 21811441, 27584878, 26872373, 17408758, 14744247, 16518376)
138. cAMP [dendritic spine] activates cAMP [Striatal Medium Spiny Neuron D1] (PMID 21303898, 21811441, 27584878, 26872373, 17408758, 14744247, 16518376)
139. cAMP [dendritic spine] activates cAMP-mediated sigaling [Striatal Medium Spiny Neuron D2] (PMID 22370145, 17408758, 22351066)
140. LRRK2:PKAR2B:PKAC (PKA catalytic subunit (PRKACB:PRKACA:PRKACG):PRKAR2B) [Striatal Medium Spiny Neuron D1] => PKA catalytic subunit (PRKACB:PRKACA:PRKACG) {active} [Striatal Medium Spiny Neuron D1] (catalysed by cAMP [Striatal Medium Spiny Neuron D1]; PMID 24464040, 21303898, 21811441, 27584878, 26872373, 14744247)
141. cAMP-mediated sigaling [Striatal Medium Spiny Neuron D2] activates PKA signaling [Striatal Medium Spiny Neuron D2] (PMID 22370145, 17408758, 22351066)
142. PKA signaling [Striatal Medium Spiny Neuron D2] activates MAPK pathway [Striatal Medium Spiny Neuron D2] (PMID 22370145, 17408758, 22351066)
143. MAPK pathway [Striatal Medium Spiny Neuron D2] activates ERK1/2 signaling [Striatal Medium Spiny Neuron D2] (PMID 22370145, 17408758, 22351066)
144. ERK1/2 signaling [Striatal Medium Spiny Neuron D2] activates CREB TF activity [Striatal Medium Spiny Neuron D2] (PMID 22370145, 17408758, 22351066)
145. PKA catalytic subunit [Striatal Medium Spiny Neuron D1] + PRKAR2B [Striatal Medium Spiny Neuron D1] => LRRK2:PKAR2B:PKAC (PKA catalytic subunit (PRKACB:PRKACA:PRKACG):PRKAR2B) [Striatal Medium Spiny Neuron D1] (association; catalysed by LRRK2 [dendritic shaft], MAP2 [dendritic shaft]; inhibited by LRRK2 {mutated R1441C} [dendritic shaft]; possibly inhibited by PRKAR2B {phosphorylated} [dendritic shaft]; PMID 24464040, 24151868)
146. PRKAR2B [Striatal Medium Spiny Neuron D1] => PRKAR2B {phosphorylated} [dendritic shaft] (uncertain step; possibly catalysed by PINK1 [dendritic shaft]; PMID 24151868)
147. cofilin (CFL2:CFL1) [dendritic spine] => cofilin (CFL1 {phosphorylated at S3}:CFL2 {phosphorylated at S3}) [dendritic spine] (inhibited by LRRK2 [dendritic shaft]; PMID 24464040, 15864268)
148. cofilin (CFL2:CFL1) [dendritic spine] activates filamentous actin [dendritic spine] (PMID 24464040)
149. cofilin (CFL1 {phosphorylated at S3}:CFL2 {phosphorylated at S3}) [dendritic spine] activates filamentous actin [dendritic spine] (PMID 24464040)
150. filamentous actin [dendritic spine] activates dendritic spine development [dendritic spine] (PMID 24464040)
151. LRRK2 [dendritic shaft] activates postsynaptic response [dendritic shaft] (PMID 24464040)
152. PINK1 [dendritic shaft] activates mitochondrial motility [dendritic shaft] (PMID 24151868)
153. PINK1 [dendritic shaft] activates dendrite extension [dendritic shaft] (PMID 24151868)
154. PINK1 [dendritic shaft] activates MAP2 [dendritic shaft] (PMID 24151868)
155. PINK1 [dendritic shaft] activates PKA [dendritic shaft] (PMID 24151868)
156. PKA [dendritic shaft] activates dendrite extension [dendritic shaft] (PMID 24151868)
157. PENK activates OPRM1 [Striatal Medium Spiny Neuron D1] (PMID 17194217, 14744247, 19013281)
158. PENK activates OPRD1 [Striatal Medium Spiny Neuron D2] (PMID 17194217, 14744247, 19013281)
159. OPRM1 [Striatal Medium Spiny Neuron D1] inhibits cAMP [postsynaptic terminal] (PMID 14744247)
160. OPRD1 [Striatal Medium Spiny Neuron D2] inhibits cAMP [postsynaptic terminal] (PMID 14744247)
161. cannabinoid activates TRPV1 [Striatal Medium Spiny Neuron D1] (PMID 22701427, 25888232)
162. cannabinoid activates CNR1 [Striatal Medium Spiny Neuron D1] (PMID 22701427, 25888232, 22804774, 22351066)
163. cannabinoid activates CNR1 [Striatal Medium Spiny Neuron D2] (PMID 22701427, 22804774, 22351066)
164. CNR1 [Striatal Medium Spiny Neuron D1] inhibits cAMP [postsynaptic terminal] (PMID 22351066)
165. CNR1 [Striatal Medium Spiny Neuron D2] inhibits cAMP [postsynaptic terminal] (PMID 22701427, 22804774, 22351066)
166. dopamine activates DRD2 [Striatal Medium Spiny Neuron D2] (PMID 17408758, 17030429)
167. dopamine activates DRD1 {active} [Striatal Medium Spiny Neuron D1] (PMID 21303898, 27584878, 17408758, 14744247)
168. DRD2 [Striatal Medium Spiny Neuron D2] activates G beta-gamma complex (GNB1) [dendritic spine] (PMID 17408758)
169. DRD2 [Striatal Medium Spiny Neuron D2] activates GNAI (GNAI1:GNAI3:GNAI2) [dendritic spine] (PMID 21303898, 22351066, 17618524)
170. G beta-gamma complex (GNB1) [dendritic spine] activates Phospholipase C [dendritic spine] (PMID 17408758)
171. GNAI (GNAI1:GNAI3:GNAI2) [dendritic spine] inhibits adenylyl cyclase (ADCY5) {active} [dendritic spine] (PMID 21303898, 22351066, 17618524)
172. GNAI (GNAI1:GNAI3:GNAI2) [dendritic spine] inhibits cAMP-mediated sigaling [Striatal Medium Spiny Neuron D2] (PMID 21303898, 22351066, 17618524)
173. DRD1 {active} [Striatal Medium Spiny Neuron D1] activates GNAS [dendritic spine] (PMID 21303898)
174. DRD1 {active} [Striatal Medium Spiny Neuron D1] activates GNAL [dendritic spine] (PMID 21303898, 27584878, 26872373, 22351066, 14744247)
175. GNAS [dendritic spine] activates adenylyl cyclase (ADCY5) {active} [dendritic spine] (PMID 21303898)
176. GNAL [dendritic spine] activates adenylyl cyclase (ADCY5) {active} [dendritic spine] (PMID 21303898, 27584878, 26872373, 22351066, 14744247, 17618524, 16518376)
177. GNAL [dendritic spine] activates adenylyl cyclase (ADCY5) {active} [dendritic spine] (PMID 22370145, 27584878, 17826884, 26872373, 10999947, 22351066, 16518376)
178. A2A:D2R (ADORA2A:DRD2) [Striatal Medium Spiny Neuron D2] inhibits DRD2 [Striatal Medium Spiny Neuron D2] (PMID 16012193, 16012194, 22370145, 20601948, 25175458, 17030429)
179. adenosine activates ADORA2A [Striatal Medium Spiny Neuron D2] (PMID 22351066, 17030429)
180. ADORA2A [Striatal Medium Spiny Neuron D2] activates GNAL [dendritic spine] (PMID 22370145, 27584878, 17826884, 20601948, 10999947, 26872373, 22351066, 16518376)
181. ADORA2A [Striatal Medium Spiny Neuron D2] may activate PI3K cascade [dendritic spine] (PMID 16518376)
182. caffeine inhibits ADORA2A [Striatal Medium Spiny Neuron D2] (PMID 20182056, 17030429)
183. A2A receptor antagonist inhibits ADORA2A [Striatal Medium Spiny Neuron D2] (PMID 23640883, 17030429)

Genes: PRKAR2B, AHCYL1, VIM, CASP8, PRKACB, PRKACA, PRKACG, CFL1, CFL2, ITPR3, GNAI1, GNAI3, GNAI2, HTT, CTNNB1, ADCY5, GRIN2A, GRIN1, GRIN2B, GRIN2D, GRIN2C, ROCK2, ROCK1, GRIA3, GRIA1, GRIA2, GRIA4, MAPK3, MAPK1, PPP2CA, PPP2CB, CAPN1, CAPNS1, PPP1CA, CALM1, RAP1GAP, RAP1GAP2, CREB1, ADORA2A, DRD2, KCNN1, KCNN2, KCNN3, GABRA2, GABRA3, GABRA1, ELK1, GNB1, PPP3CC, PPP3CA, PPP3CB, EGR1, PPP3R2, PPP3R1, KEAP1, NFE2L2, DPP3, NUP62, PTPN5, PENK, LRRK2, NTRK2, ARPP21, HTR6, OPRM1, RGS4, CSNK1A1, RASGRP2, GRM1, PPP1R1B, DRD1, GNAS, FOS, TRPV1, MAP2, ITGB1, RAP1A, RASGRF1, GRM5, RANBP9, ITPR1, CHRM4, BTRC, GNAL, EEF2K, GNAQ, PINK1, CNR1, HTR4, PRKCD, DUSP1, ITPR2, PDYN, CHRM1, OPRD1, CAMK4, CDK5

Small molecules and drugs: GABA, K+, L-glutamate, Ca2+, IP3, dopamine, ATP, acetylcholine, cAMP, serotonin, A2A receptor antagonist, AMP, diglyceride, adenosine, quinolinic acid, cannabinoid, caffeine, PIP2

Outcomes and processes: UPS, MAPK pathway, GABA release, CREB TF activity, dendrite extension, response to oxidative stress, synaptic plasticity, Calcium mediated signaling, cellular calcium, PI3K cascade, PKA signaling, protein translation, mitochondrial motility, dendritic spine development, receptor transport, ACh release, long-term memory, ERK1/2 signaling, cAMP-mediated sigaling, postsynaptic response, chromatin organization